(1,6)-beta-galactobiose (cpd22631) in ModelSEED biochemistry

formula C12H22O11, charge 0, mass 342.0; SMILES OC[C@H]1O[C@@H](OC[C@H]2OC(O)[C@H](O)[C@@H](O)[C@H]2O)[C@H](O)[C@@H](O)[C@H]1O; InChIKey DLRVVLDZNNYCBX-JZSVMVJISA-N

Synonyms: 6-O-beta-D-galactopyranosyl-beta-D-galactopyranose; beta-(1->6)-galactobiose; beta-D-Galp-(1->6)-D-Galp; beta-D-galactopyranosyl-(1->6)-D-galactopyranose

MetaCyc CPD-10299

Formed in:
- H2O + Galactans <=> (1,6)-beta-galactobiose + beta-L-galactose (rxn17943, EC 3.2.1.164)
- H2O [inside] + ATP [inside] + (1,6)-beta-galactobiose [outside] => ADP [inside] + Phosphate [inside] + H+ [inside] + (1,6)-beta-galactobiose [inside] (rxn18487, EC 3.6.3.18)
- (1,6)-beta-galactobiose [outside] <=> (1,6)-beta-galactobiose [inside] (rxn29381)
- H+ [outside] + (1,6)-beta-galactobiose [outside] <=> H+ [inside] + (1,6)-beta-galactobiose [inside] (rxn29554)
- H2O => (1,6)-beta-galactobiose (rxn59860)
- H2O + beta-Gal-(1->6)-beta-Gal-(1->6)-Gal <=> Galactose + (1,6)-beta-galactobiose (rxn60630)
Consumed in:
- H2O + (1,6)-beta-galactobiose <=> 2 Galactose (rxn47251)